Data on one enzyme class from the literature (BRENDA) (part 10 of 11)
Reaction: (S)-malate + NAD+ = oxaloacetate + NADH + H+

Liszka, A.; Schimpf, R.; Cartuche Zaruma, K.I.; Buhr, A.; Seidel, T.; Walter, S.; Knuesting, J.; Dreyer, A.; Dietz, K.J.; Scheibe, R.; Selinski, J. Three cytosolic NAD-malate dehydrogenase isoforms of Arabidopsis thaliana on the crossroad between energy fluxes and redox signaling (2020), Biochem. J., 477, 3673-3693 .
Organisms: Arabidopsis thaliana
Natural substrates and products: (S)-malate + NAD+ -> oxaloacetate + NADH + H+
Inhibitors (-): Diamide (isoforms cy MDH1 and cyMDH2 are reversibly inactivated by diamide treatment. Both NADH and GSH separately or together prevented inactivation of cyMDH1 and cyMDH2 by diamide); isoform cyMDH3 maintains its low basal activity upon oxidation with 0.5 mM diamide
Localisation: cytosol; nucleus (nuclear localization of cyMDH isoforms is significantly increased under oxidizing conditions in isolated Arabidopsis protoplasts, in particular of isoform cyMDH3)
Source tissue: leaf
Variants: C125S (the mutant of isoform cyMDH1 shows slightly increased activity compared to the wild type enzyme. The mutant of isoform cyMDH2 shows slightly decreased activity compared to the wild type enzyme); C131S (the mutant of isoform cyMDH3 shows decreased activity compared to the wild type enzyme); C155S (the mutant of isoform cyMDH1 shows slightly increased activity compared to the wild type enzyme. The mutant of isoform cyMDH2 shows slightly decreased activity compared to the wild type enzyme); C161S (the mutant of isoform cyMDH3 shows decreased activity compared to the wild type enzyme); C252S (the mutant of isoform cyMDH1 shows strongly decreased activity compared to the wild type enzyme. The mutant of isoform cyMDH2 shows slightly decreased activity compared to the wild type enzyme); C258S (the mutant of isoform cyMDH3 shows decreased activity compared to the wild type enzyme); C279S (the mutant of isoform cyMDH3 shows wild type activity); C292S (the mutant of isoform cyMDH1 shows slightly increased activity compared to the wild type enzyme. The mutant of isoform cyMDH2 shows slightly decreased activity compared to the wild type enzyme); C298S (the mutant of isoform cyMDH3 shows wild type activity); C2S (the mutant of isoform cyMDH3 shows strongly increased activity compared to the wild type enzyme); C330S (the mutant of isoform cyMDH1 shows slightly decreased activity compared to the wild type enzyme and is not inhibited by diamide. The mutant of isoform cyMDH2 shows decreased activity compared to the wild type enzyme and is not inhibited by diamide); C336S (the mutant of isoform cyMDH3 shows wild type activity); C79S (the mutant of isoform cyMDH1 shows slightly increased activity compared to the wild type enzyme. The mutant of isoform cyMDH2 shows slightly decreased activity compared to the wild type enzyme); C85S (the mutant of isoform cyMDH3 shows slightly decreased activity compared to the wild type enzyme)
Subunits: homodimer (2 * 35000, SDS-PAGE)
Molecular weight: 70000 Da (gel filtration)
Cloning: expressed in Escherichia coli BL21 (DE3) pLysS cells
Purification: Ni-Sepharose 6 column chromatography

Abtahi, N.; Shahriari, A.; Talaiezadeh, A.; Fathizadeh, P. Kinetic characterization of malate dehydrogenase in normal and malignant human breast tissues (2017), Biomed. Res. (Aligarh), 28, 4329-4334 .
Organisms: Homo sapiens
Natural substrates and products: (S)-malate + NAD+ <=> oxaloacetate + NADH + H+; oxaloacetate + NADH + H+ <=> (S)-malate + NAD+
KM: 0.43 mM for NAD+ (enzyme from normal breast tissue, at pH 8.0, temperature not specified in the publication); 0.93 mM for NAD+ (enzyme from cancerous breast tissue, at pH 8.0, temperature not specified in the publication); 1.6 mM for (S)-malate (enzyme from cancerous breast tissue, at pH 8.0, temperature not specified in the publication); 3.13 mM for (S)-malate (enzyme from normal breast tissue, at pH 8.0, temperature not specified in the publication)
Localisation: cytosol; mitochondrion
Source tissue: breast; breast cancer cell

Ahmadi, F.; Engel, M.; Baradarani, M.M. Synthesis, biological evaluation and molecular docking studies of indeno [1,2-c] pyrazol derivatives as inhibitors of mitochondrial malate dehydrogenase 2 (MDH2) (2021), Bioorg. Chem., 110, 104779 .
Organisms: Homo sapiens
Natural substrates and products: (S)-malate + NAD+ -> oxaloacetate + NADH + H+
Inhibitors (-): (E)-3-(4-((3R,5R,7R)-adamantan-1-yl)phenoxy)-N-(5-(piperidine-1-carbonyl)-1,4-dihydroindeno[1,2-c]pyrazol-3-yl) acrylamide
IC50: 0.000059 mM for (E)-3-(4-((3R,5R,7R)-adamantan-1-yl)phenoxy)-N-(5-(piperidine-1-carbonyl)-1,4-dihydroindeno[1,2-c]pyrazol-3-yl) acrylamide (pH and temperature not specified in the publication)
Localisation: mitochondrion
Source tissue: 4T1 cell; breast cancer cell line; MCF-7 cell

Eprintsev, A.T.; Falaleeva, M.I.; Lyashchenko, M.S.; Toropygin, I.Y.; Igamberdiev, A.U. Oligomeric forms of bacterial malate dehydrogenase a study of the enzyme from the phototrophic non-sulfur bacterium Rhodovulum steppense A-20s (2018), Biosci. Biotechnol. Biochem., 82, 81-89 .
Organisms: Rhodovulum steppense, Rhodovulum steppense A-20s
Natural substrates and products: (S)-malate + NAD+ <=> oxaloacetate + NADH + H+ [Rhodovulum steppense, Rhodovulum steppense A-20s]; oxaloacetate + NADH + H+ <=> (S)-malate + NAD+ [Rhodovulum steppense, Rhodovulum steppense A-20s]
Cofactors: NAD+ [Rhodovulum steppense]; NADH [Rhodovulum steppense]
Metals and ions: Ca2+ (Ca2+ slightly (11-15%) activates isoform MDH1 in the micromolar range) [Rhodovulum steppense]; Ca2+ (Ca2+ slightly (11-15%) activates isoform MDH2 in the micromolar range) [Rhodovulum steppense]; Ca2+ (Ca2+ slightly (11-15%) activates isoform MDH3 in the micromolar range) [Rhodovulum steppense]; Mg2+ (activates isoform MDH1 with Ka value of 5.1 mM) [Rhodovulum steppense]; Mg2+ (activates isoform MDH2 with Ka value of 8.1 mM) [Rhodovulum steppense]; Mg2+ (activates isoform MDH3 with Ka value of 4.7 mM) [Rhodovulum steppense]
Inhibitors (-): Ba2+ [Rhodovulum steppense]; Ca2+ (inhibits isoform MDH1 at millimolar concentrations; inhibits isoform MDH2 at millimolar concentrations; inhibits isoform MDH3 at millimolar concentrations) [Rhodovulum steppense]; citrate [Rhodovulum steppense]; Mn2+ (slight inhibition of all isoform MDH2; slight inhibition of isoform MDH1; slight inhibition of isoform MDH3) [Rhodovulum steppense]; oxaloacetate [Rhodovulum steppense]
Ki: 0.0019 mM for oxaloacetate (isoform MDH2, at pH 8.5 and 25°C) [Rhodovulum steppense]; 0.0022 mM for oxaloacetate (isoform MDH3, at pH 8.5 and 25°C) [Rhodovulum steppense]; 0.008 mM for oxaloacetate (isoform MDH1, at pH 8.5 and 25°C) [Rhodovulum steppense]; 0.03 mM for citrate (isoform MDH2, at pH 8.5 and 25°C) [Rhodovulum steppense]; 0.06 mM for citrate (isoform MDH1, at pH 8.5 and 25°C) [Rhodovulum steppense]; 0.4 mM for citrate (isoform MDH3, at pH 8.5 and 25°C) [Rhodovulum steppense]; 9 mM for Ba2+ (isoform MDH2, at pH 8.5 and 25°C) [Rhodovulum steppense]; 11 mM for Ba2+ (isoform MDH1, at pH 8.5 and 25°C) [Rhodovulum steppense]; 16 mM for Ba2+ (isoform MDH3, at pH 8.5 and 25°C) [Rhodovulum steppense]
KM: 0.035 mM for oxaloacetate (isoform MDH2, at pH 8.5 and 25°C) [Rhodovulum steppense]; 0.052 mM for oxaloacetate (isoform MDH3, at pH 8.5 and 25°C) [Rhodovulum steppense]; 0.06 mM for NAD+ (isoform MDH1, at pH 8.5 and 25°C) [Rhodovulum steppense]; 0.065 mM for NADH (isoform MDH2, at pH 8.5 and 25°C) [Rhodovulum steppense]; 0.075 mM for NAD+ (isoform MDH3, at pH 8.5 and 25°C) [Rhodovulum steppense]; 0.085 mM for NADH (isoform MDH3, at pH 8.5 and 25°C) [Rhodovulum steppense]; 0.11 mM for NAD+ (isoform MDH2, at pH 8.5 and 25°C) [Rhodovulum steppense]; 0.2 mM for oxaloacetate (isoform MDH1, at pH 8.5 and 25°C) [Rhodovulum steppense]; 0.25 mM for NADH (isoform MDH1, at pH 8.5 and 25°C) [Rhodovulum steppense]; 0.95 mM for (S)-malate (isoform MDH1, at pH 8.5 and 25°C) [Rhodovulum steppense]; 1.75 mM for (S)-malate (isoform MDH3, at pH 8.5 and 25°C) [Rhodovulum steppense]; 2.2 mM for (S)-malate (isoform MDH2, at pH 8.5 and 25°C) [Rhodovulum steppense]
Subunits: homodimer (isoform MDH3, 2 * 35000, SDS-PAGE) [Rhodovulum steppense]; homooctamer (isoform MDH1, 8 * 35000, SDS-PAGE) [Rhodovulum steppense]; homotetramer (isoform MDH2, 4 * 35000, SDS-PAGE) [Rhodovulum steppense]
Molecular weight: 70000 Da (isoform MDH3, gel filtration) [Rhodovulum steppense]; 140000 Da (isoform MDH2, gel filtration) [Rhodovulum steppense]; 280000 Da (isoform MDH1, gel filtration) [Rhodovulum steppense]
pH optimum: 8 (pH optimum of isoform MDH2, with oxaloacetate as substrate) [Rhodovulum steppense]; 8.5 (pH optimum of isoform MDH3, with oxaloacetate as substrate) [Rhodovulum steppense]; 9 (pH optimum of isoform MDH2, with (S)-malate as substrate) [Rhodovulum steppense]; 9.5 (pH optimum of isoform MDH1, with oxaloacetate as substrate) [Rhodovulum steppense]; 9.5 (pH optimum of isoform MDH3, with (S)-malate as substrate) [Rhodovulum steppense]; 10.5 (pH optimum of isoform MDH1, with (S)-malate as substrate) [Rhodovulum steppense]
Temperature optimum: 40 °C (temperature optimum of isoform MDH1, with (S)-malate as substrate) [Rhodovulum steppense]; 40 °C (temperature optimum of isoform MDH2, with (S)-malate as substrate) [Rhodovulum steppense]; 45 °C (temperature optimum of isoform MDH1, with oxaloacetate as substrate) [Rhodovulum steppense]; 45 °C (temperature optimum of isoform MDH3, with (S)-malate as substrate) [Rhodovulum steppense]; 50 °C (temperature optimum of isoform MDH3, with oxaloacetate as substrate) [Rhodovulum steppense]; 55 °C (temperature optimum of isoform MDH2, with oxaloacetate as substrate) [Rhodovulum steppense]
Purification: DEAE cellulose column chromatography and Sephadex G-25 gel filtration [Rhodovulum steppense]

Maeda, T.; Koch-Koerfges, A.; Bott, M. Relevance of NADH dehydrogenase and alternative two-enzyme systems for growth of Corynebacterium glutamicum with glucose, lactate, and acetate (2020), Front. Bioeng. Biotechnol., 8, 621213 .
Organisms: Corynebacterium glutamicum, Corynebacterium glutamicum ATCC 13032, Corynebacterium glutamicum BCRC 11384, Corynebacterium glutamicum DSM 20300, Corynebacterium glutamicum JCM 1318, Corynebacterium glutamicum LMG 3730, Corynebacterium glutamicum NCIMB 10025
Natural substrates and products: (S)-malate + NAD+ <=> oxaloacetate + NADH + H+ [Corynebacterium glutamicum, Corynebacterium glutamicum ATCC 13032]; oxaloacetate + NADH + H+ <=> (S)-malate + NAD+ [Corynebacterium glutamicum, Corynebacterium glutamicum ATCC 13032]; oxaloacetate + NADH + H+ => L-malate + NAD+ [Corynebacterium glutamicum, Corynebacterium glutamicum LMG 3730, Corynebacterium glutamicum BCRC 11384, Corynebacterium glutamicum ATCC 13032, Corynebacterium glutamicum JCM 1318, Corynebacterium glutamicum NCIMB 10025, Corynebacterium glutamicum DSM 20300]
Substrates and products: determination of intracellular NAD+/NADH ratios [Corynebacterium glutamicum, Corynebacterium glutamicum LMG 3730, Corynebacterium glutamicum BCRC 11384, Corynebacterium glutamicum ATCC 13032, Corynebacterium glutamicum JCM 1318, Corynebacterium glutamicum NCIMB 10025, Corynebacterium glutamicum DSM 20300]
Cofactors: NAD+ [Corynebacterium glutamicum]; NADH [Corynebacterium glutamicum]
Function: malfunction (in glucose minimal medium, the DELTAndh mutant, but not the DELTAldhA and DELTAmdh strains, show reduced growth and a lowered NAD+/NADH ratio. Growth of the double mutants DELTAndh/DELTAmdh and DELTAndh/DELTAldhA, but not of strain DELTAmdh/DELTAldhA, in glucose medium is stronger impaired than that of the DELTAndh mutant. In L-lactate minimal medium the DELTAndh mutant grows better than the wild-type. The DELTAndh/DELTAmdh mutant fails to grow in L-lactate medium and acetate medium. Growth with L-lactate can be restored by additional deletion of sugR. Ndh, Mdh and LdhA together cannot be replaced by other NADH-oxidizing enzymes in Corynebacterium glutamicum) [Corynebacterium glutamicum]; metabolism (the oxidation of NADH with the concomitant reduction of a quinone is a crucial step in the metabolism of respiring cells. Relevance of three different NADH oxidation systems in the actinobacterial model organism Corynebacterium glutamicum: non-proton-pumping NADH dehydrogenase (Ndh), and NADH-oxidizing enzymes, L-lactate dehydrogenase (LdhA) and malate dehydrogenase (Mdh)) [Corynebacterium glutamicum]; physiological function (the enzyme is required for oxidation of NADH. The net reaction of the Mdh-Mqo couple equals that of an Ndh and it can serve as an alternative NADH dehydrogenase, as Mdh reduces oxaloacetate with NADH to L-malate, and the membrane-associated malate:quinone oxidoreductase (Mqo) subsequently re-oxidizes L-malate back to oxaloacetate and reduces menaquinone (MK)) [Corynebacterium glutamicum]
Variants: characterization of defined mutants lacking the non-proton-pumping NADH dehydrogenase Ndh (DELTAndh) and/or one of the alternative NADH-oxidizing enzymes, L-lactate dehydrogenase LdhA (DELTAldhA) and malate dehydrogenase Mdh (DELTAmdh). Together with the menaquinone-dependent L-lactate dehydrogenase LldD and malate:quinone oxidoreductase Mqo, the LdhA-LldD and Mdh-Mqo couples can functionally replace Ndh activity. In glucose minimal medium the DELTAndh mutant, but not the DELTAldhA and DELTAmdh strains, show reduced growth and a lowered NAD+/NADH ratio, in line with Ndh being the major enzyme for NADH oxidation. Growth of the double mutants DELTAndh/DELTAmdh and DELTAndh/DELTAldhA, but not of strain DELTAmdh/DELTAldhA, in glucose medium is stronger impaired than that of the DELTAndh mutant, supporting an active role of the alternative Mdh-Mqo and LdhA-LldD systems in NADH oxidation and menaquinone reduction. In L-lactate minimal medium the DELTAndh mutant grows better than the wild-type, probably due to a higher activity of the menaquinone-dependent L-lactate dehydrogenase LldD. The DELTAndh/DELTAmdh mutant fails to grow in L-lactate medium and acetate medium. Growth with L-lactate can be restored by additional deletion of sugR, suggesting that ldhA repression by the transcriptional regulator SugR prevented growth on L-lactate medium. Attempts to construct a DELTAndh/DELTAmdh/DELTAldhA triple mutant are not successful, suggesting that Ndh, Mdh and LdhA cannot be replaced by other NADH-oxidizing enzymes in Corynebacterium glutamicum [Corynebacterium glutamicum]
pH optimum: 7.5 (assay at) [Corynebacterium glutamicum]
Temperature optimum: 25 °C (assay at) [Corynebacterium glutamicum]
Cloning: gene mdh, recombinant expression of MDH in differently engineered Corynebacterium glutamicum strains [Corynebacterium glutamicum]

Takeya, M.; Ito, S.; Sukigara, H.; Osanai, T. Purification and characterisation of malate dehydrogenase from Synechocystis sp. PCC 6803 Biochemical barrier of the oxidative tricarboxylic acid cycle (2018), Front. Plant Sci., 9, 947 .
Organisms: Synechocystis sp. PCC 6803
Natural substrates and products: (S)-malate + NAD+ <=> oxaloacetate + NADH + H+; oxaloacetate + NADH + H+ <=> (S)-malate + NAD+ (the enzyme is more efficient in the reductive reaction in the tricarboxylic acid cycle)
Substrates and products: the enzyme has no activity toward NADP+ and NADPH both in vitro and in vivo
Cofactors: NAD+; NADH
Metals and ions: Co2+ (the enzyme activity increases approximately 140 % with the addition of 1mM Co2+); Mg2+ (the reductive reaction catalysed by the enzyme is activated by magnesium ions. The enzyme activity increases approximately 160 % with the addition of 1mM Mg2+. In the presence of 10 mM MgCl2, the activity of the enzyme increases to approximately 190%); enzyme activity cannot be measured in the presence of 10 mM calcium, manganese, cobalt, zinc, or copper ions due to the formation of a precipitate
Activators (+): fumarate (the reductive reaction catalysed by the enzyme is activated by fumarate. Enzyme activity rises approximately 170 and 190% with the addition of 1 and 10 mM fumarate, respectively)
Inhibitors (-): Cu2+ (in the presence of 1 mM Cu2+, the enzyme activity decreases to approximately 40% of normal activity); NAD+ (substrate inhibition)
Ki: 14.5 mM for NAD+ (at pH 8.0 and 45°C)
KM: 0.012 mM for oxaloacetate (at pH 6.5 and 50°C); 0.03 mM for NADH (at pH 6.5 and 45°C); 0.58 mM for NAD+ (at pH 8.0 and 45°C); 2.6 mM for (S)-malate (at pH 8.0 and 50°C)
kcat: 0.21 s-1 for NAD+ (at pH 8.0 and 45°C); 0.43 s-1 for (S)-malate (at pH 8.0 and 50°C); 0.71 s-1 for oxaloacetate (at pH 6.5 and 50°C); 0.97 s-1 for NADH (at pH 6.5 and 45°C)
kcat/KM: 0.165 mM-1 s-1 for (S)-malate (at pH 8.0 and 50°C); 0.357 mM-1 s-1 for NAD+ (at pH 8.0 and 45°C); 32.3 mM-1 s-1 for NADH (at pH 6.5 and 45°C); 59.5 mM-1 s-1 for oxaloacetate (at pH 6.5 and 50°C)
Subunits: x * 50000, SDS-PAGE
pH optimum: 6.5 (pH optimum for the reductive reaction); 8 (pH optimum for the oxidative reaction)
Temperature optimum: 45 °C (temperature optimum for the reductive reaction); 50 °C (temperature optimum for the oxidative reaction)
Cloning: expressed in Escherichia coli BL21 cells
Purification: glutathione-Sepharose column chromatography

Gouveia, M.; Rodrigues, M.; Teixeira, L.; Cordeiro, N. Molecular cloning and characterization of cDNAs encoding cytosolic malate dehydrogenase and vacuolar (H+)-ATPase in Annona cherimola and their expression during postharvest ripening (2018), Indian J. Biotechnol., 17, 422-430 .
Organisms: Annona cherimola
Natural substrates and products: (S)-malate + NAD+ <=> oxaloacetate + NADH + H+; oxaloacetate + NADH + H+ <=> (S)-malate + NAD+
Cofactors: NAD+; NADH
Function: metabolism (the enzyme is more efficient in the reductive reaction in the tricarboxylic acid cycle)
Localisation: cytosol
Subunits: x * 35600, calculated from amino acid sequence
pI: 5.9 (calculated from amino acid sequence)
Cloning: expressed in Escherichia coli DH5alpha cells

Liao, M.L.; Zhang, S.; Zhang, G.Y.; Chu, Y.M.; Somero, G.N.; Dong, Y.W. Heat-resistant cytosolic malate dehydrogenases (cMDHs) of thermophilic intertidal snails (genus Echinolittorina) protein underpinnings of tolerance to body temperatures reaching 55?C (2017), J. Exp. Biol., 220, 2066-2075 .
Organisms: Echinolittorina malaccana, Echinolittorina radiata
Natural substrates and products: (S)-malate + NAD+ <=> oxaloacetate + NADH + H+ [Echinolittorina radiata, Echinolittorina malaccana]; oxaloacetate + NADH + H+ <=> (S)-malate + NAD+ [Echinolittorina radiata, Echinolittorina malaccana]
Cofactors: NAD+ [Echinolittorina radiata, Echinolittorina malaccana]; NADH [Echinolittorina radiata, Echinolittorina malaccana]
Function: metabolism (the enzyme is more efficient in the reductive reaction in the tricarboxylic acid cycle) [Echinolittorina radiata, Echinolittorina malaccana]
Localisation: cytosol [Echinolittorina radiata, Echinolittorina malaccana]
Temperature optimum: 36 °C [Echinolittorina radiata, Echinolittorina malaccana]
Temperature range: 25-45 °C (more than 60% activity between 25 and 45°C) [Echinolittorina radiata, Echinolittorina malaccana]
Thermal stability: 47.5-57.5 °C (after 60 min incubation at 47.5°C, the enzyme retains 92.6% of initial activity, after 60 min incubation at 59.9°C, the enzyme still possesses 65.5% residual activity. After incubation at 57.5°C for 60 min, the enzyme is almost fully inactivated) [Echinolittorina radiata]; 47.5-57.5 °C (after 60 min incubation at 47.5°C, the enzyme retains 95% of initial activity, after 60 min incubation at 52.5°C, the enzyme still possesses 65.5% residual activity. After incubation at 57.5°C for 60 min the enzyme retains a residual activity of 11.7%) [Echinolittorina malaccana]
Purification: ammonium sulfate precipitation [Echinolittorina radiata, Echinolittorina malaccana]

Huang, J.; Niazi, A.K.; Young, D.; Rosado, L.A.; Vertommen, D.; Bodra, N.; Abdelgawwad, M.R.; Vignols, F.; Wei, B.; Wahni, K.; Bashandy, T.; Bariat, L.; Van Breusegem, F.; Messens, J.; Reichheld, J.P. Self-protection of cytosolic malate dehydrogenase against oxidative stress in Arabidopsis (2018), J. Exp. Bot., 69, 3491-3505 .
Organisms: Arabidopsis thaliana
Natural substrates and products: (S)-malate + NAD+ <=> oxaloacetate + NADH + H+; oxaloacetate + NADH + H+ <=> (S)-malate + NAD+
Cofactors: NAD+; NADH
KM: 0.05 mM for NADH (oxidized isoform cytMDH1, at pH 7.5 and 25°C); 0.072 mM for NADH (reduced isoform cytMDH1, at pH 7.5 and 25°C); 0.143 mM for oxaloacetate (oxidized isoform cytMDH1, at pH 7.5 and 25°C); 0.238 mM for oxaloacetate (reduced isoform cytMDH1, at pH 7.5 and 25°C)
kcat: 343 s-1 for NADH (oxidized isoform cytMDH1, at pH 7.5 and 25°C); 351 s-1 for oxaloacetate (oxidized isoform cytMDH1, at pH 7.5 and 25°C); 608 s-1 for oxaloacetate (reduced isoform cytMDH1, at pH 7.5 and 25°C); 677 s-1 for NADH (reduced isoform cytMDH1, at pH 7.5 and 25°C)
kcat/KM: 2500 mM-1 s-1 for oxaloacetate (oxidized isoform cytMDH1, at pH 7.5 and 25°C); 2600 mM-1 s-1 for oxaloacetate (reduced isoform cytMDH1, at pH 7.5 and 25°C); 6900 mM-1 s-1 for NADH (oxidized isoform cytMDH1, at pH 7.5 and 25°C); 9000 mM-1 s-1 for NADH (reduced isoform cytMDH1, at pH 7.5 and 25°C)
Function: metabolism (the enzyme is more efficient in the reductive reaction in the tricarboxylic acid cycle)
Subunits: homodimer (2 * 37500, calculated from amino acid sequence); homodimer (2 * 37000, SDS-PAGE. Thioredoxin-reversible homodimerization of isoform cytMDH1 through Cys330 disulfide formation protects the protein from overoxidation)
Molecular weight: 70000 Da (gel filtration)
Thermal stability: 49.9-54.7 °C (the melting temperature of the reduced isoform cytMDH1 is 54.7°C, while the melting temperature of the oxidized isoform cytMDH1 drops by to 49.9°C)
Stability: the enzyme is sensitive to H2O2 stress. The impact of H2O2 on enzyme activities is probably due to posttranslational modifications
Crystal structure: hanging drop vapor diffusion method, using 0.18 M ammonium sulfate, 0.09 M sodium acetate trihydrate, pH 4.6, 27% (w/v) polyethylene glycol monomethyl ether 2000, and 10% (v/v) glycerol
Cloning: expressed in Escherichia coli C41(DE3) cells
Purification: Ni2+-Sepharose column chromatography

Roche, J.; Girard, E.; Mas, C.; Madern, D. The archaeal LDH-like malate dehydrogenase from Ignicoccus islandicus displays dual substrate recognition, hidden allostery and a non-canonical tetrameric oligomeric organization (2019), J. Struct. Biol., 208, 7-17 .
Organisms: Ignicoccus islandicus, Ignicoccus islandicus DSM 13165
Natural substrates and products: oxaloacetate + NADH + H+ <=> L-malate + NAD+ [Ignicoccus islandicus, Ignicoccus islandicus DSM 13165]; pyruvate + NADH + H+ <=> L-lactate + NAD+ [Ignicoccus islandicus, Ignicoccus islandicus DSM 13165]
Substrates and products: Ignicoccus islandicus MalDH recognizes oxaloacetate as main substrate, but it is also able to use pyruvate [Ignicoccus islandicus, Ignicoccus islandicus DSM 13165]; oxaloacetate + NADH + H+ <=> L-malate + NAD+ (best substrate) [Ignicoccus islandicus, Ignicoccus islandicus DSM 13165]
Cofactors: no significant oxaloacetate (OAA) reduction is detected when NADPH was used as coenzyme at 70°C. the presence of an aspartic residue at position 54 of the alignment suggests that Ignicoccus islandicus MalDH would use NADH instead of NADPH, and the lack of NADPH recognition confirmes it. In contrast, those characterized as NADPH-dependent MalDHs have a glycine residue at this position. This is because the smaller size of glycine allows accommodating the additional phosphate of NADPH [Ignicoccus islandicus]; NAD+ [Ignicoccus islandicus]; NADH [Ignicoccus islandicus]
Inhibitors (-): oxaloacetate (substrate inhibition) [Ignicoccus islandicus]
Ki: 0.24 mM for oxaloacetate (pH 7.0, 70°C) [Ignicoccus islandicus]
KM: Michaelis-Menten and allosteric sigmoidal kinetics [Ignicoccus islandicus]; 0.38 mM for oxaloacetate (pH 7.0, 70°C) [Ignicoccus islandicus]
kcat: 8 s-1 for pyruvate (pH 7.0, 70°C) [Ignicoccus islandicus]; 444 s-1 for oxaloacetate (pH 7.0, 70°C) [Ignicoccus islandicus]
kcat/KM: 1168.4 mM-1 s-1 for oxaloacetate (pH 7.0, 70°C) [Ignicoccus islandicus]
Function: evolution (the enzyme belongs to the MalDH/LDH superfamily, which is divided into several phylogenetically related groups, lactate dehydrogenases (LDHs) and malate dehydrogenases (MalDHs) belong to a wide group of 2-oxoacid:NAD(P)-dependent dehydrogenases that catalyze the reversible conversion of 2-hydroxyacids to the corresponding 2-oxoacids, evolutionary history of the LDHs and MalDHs, overview. The enzyme structure belongs to the NAD(P)-binding Rossmann-like domain CATH superfamily) [Ignicoccus islandicus]; metabolism (when the competent catalytic state is reached, LDH catalyzes the direct transfer of a hydride ion from the pro-R face of NADH to the C2 carbon of pyruvate to produce lactate, whereas MalDH transforms oxaloacetate into malate) [Ignicoccus islandicus]; MalDH is an enzyme with intermediate properties between allosteric LDHs and non-allosteric tetrameric MalDHs. The catalytic residue is histidine H195. The structure of Ignicoccus islandicus MalDH resembles that of canonical LDHs. The amino acid at position 102 is considered as the most important substrate-discriminating residue between LDHs and MalDHs. Structure-function analysis and comparisons, overview [Ignicoccus islandicus]
Subunits: the Ignicoccus islandicus MaDH amino-acid sequence predicts two domains: a NAD(P)-binding Rossmann-fold domain (residues 7 to 138) and a LDH C-terminal-like domain (residues 146 to 308), MalDH quaternary structure analysis and comparison, overview [Ignicoccus islandicus]; tetramer (4 * 33500, about, sequence calculation) [Ignicoccus islandicus]
Molecular weight: 124000 Da (gel filtration) [Ignicoccus islandicus]; 133000 Da (about, sequence calculation) [Ignicoccus islandicus]
pH optimum: 7 (reduction of oxaloacetate) [Ignicoccus islandicus]
Temperature optimum: 70 °C (reduction of oxaloacetate) [Ignicoccus islandicus]
Crystal structure: purified recombinant His-tagged enzyme, sitting drop vapor diffusion method, mixing of 0.001 ml of 4 mg/ml protein in 50 mM Tris-HCl, pH 7.2, 50 mM NaCl, and 10 mM Tb-Xo4 crystallophore, with 0.001 ml of reservoir solution containing 10% PEG 6000 and 100 mM HEPES, pH 7.0, at 20°C, X-ray diffraction structure determination and analysis, molecular replacement using the structure of Haloferax volcanii MalDH (PDB ID 4BGU) as search template, modeling [Ignicoccus islandicus]
Cloning: recombinant expression of His-tagged enzyme in Escherichia coli strain BL21(DE3) [Ignicoccus islandicus]
Purification: recombinant His-tagged enzyme from Escherichia coli strain BL21(DE3) by nickel affinity chromatography and gel filtration [Ignicoccus islandicus]

Hanse, E.A.; Ruan, C.; Kachman, M.; Wang, D.; Lowman, X.H.; Kelekar, A. Cytosolic malate dehydrogenase activity helps support glycolysis in actively proliferating cells and cancer (2017), Oncogene, 36, 3915-3924 .
Organisms: Homo sapiens
Natural substrates and products: (S)-malate + NAD+ <=> oxaloacetate + NADH + H+; oxaloacetate + NADH + H+ <=> (S)-malate + NAD+
Cofactors: NAD+; NADH
Function: metabolism (isoform MDH1 generates malate with carbons derived from glutamine, thus enabling utilization of glucose carbons for glycolysis and for biomass); physiological function (the enzyme isoform MDH1 plays a critical role in replenishing cytosolic NAD+ to support increased glycolysis during proliferation)
Localisation: cytosol
Source tissue: A-549 cell; HL-60 cell; K-562 cell; lung squamous cell carcinoma cell
Subunits: x * 37000, FLAG-tagged enzyme, SDS-PAGE
Cloning: expressed in Jurkat isoform MDH1 knock-out cells

Teng, X.; Zhong, M.; Zhu, X.; Wang, C.; Ren, Y.; Wang, Y.; Zhang, H.; Jiang, L.; Wang, D.; Hao, Y.; Wu, M.; Zhu, J.; Zhang, X.; Guo, X.; Wang, Y.; Wan, J. FLOURY ENDOSPERM16 encoding a NAD-dependent cytosolic malate dehydrogenase plays an important role in starch synthesis and seed development in rice (2019), Plant Biotechnol. J., 17, 1914-1927 .
Organisms: Oryza sativa Indica Group
Natural substrates and products: (S)-malate + NAD+ <=> oxaloacetate + NADH + H+; oxaloacetate + NADH + H+ <=> (S)-malate + NAD+
Cofactors: NAD+; NADH
Function: malfunction (in a flo16 knockout mutant, the transition from sucrose to starch is partially disrupted during mutant grain filling); metabolism (the enzyme gene FLO16 plays a critical role in redox homeostasis that is important for compound starch grain formation and subsequent starch biosynthesis in rice endosperm); physiological function (the enzyme has strong effects on starch biosynthesis during seed development)
Localisation: cytosol
Source tissue: endosperm; leaf; leaf sheath (highest expression); panicle; root; stem

Nan, N.; Wang, J.; Shi, Y.; Qian, Y.; Jiang, L.; Huang, S.; Liu, Y.; Wu, Y.; Liu, B.; Xu, Z.Y. Rice plastidial NAD-dependent malate dehydrogenase 1 negatively regulates salt stress response by reducing the vitamin B6 content (2020), Plant Biotechnol. J., 18, 172-184 .
Organisms: Oryza sativa
Natural substrates and products: (S)-malate + NAD+ <=> oxaloacetate + NADH + H+; oxaloacetate + NADH + H+ <=> (S)-malate + NAD+
Cofactors: NAD+; NADH
Function: physiological function (plastidial NAD-dependent malate dehydrogenase 1 negatively regulates salt stress response by reducing the vitamin B6 content. The enzyme negatively regulates salt stress-induced pyridoxine accumulation. Enzyme-overexpressing plants exhibit salt stress-sensitive phenotypes)
Expression: up-regulated (the enzyme is induced in the presence of NaCl (100 mM))
Localisation: chloroplast; plastid
Source tissue: bud; glume; leaf; leaf sheath; panicle; root; spikelet (highest expression); stem
Subunits: x * 50000, GST-tagged enzyme, SDS-PAGE
Cloning: expressed in Escherichia coli BL21 cells

Smith, S. Moonlighting NAD+ malate dehydrogenase is essential for chloroplast biogenesis (2018), Plant Cell, 30, 1663-1664 .
Organisms: Arabidopsis thaliana
Natural substrates and products: (S)-malate + NAD+ <=> oxaloacetate + NADH + H+; oxaloacetate + NADH + H+ <=> (S)-malate + NAD+
Cofactors: NAD+; NADH
Function: malfunction (Arabidopsis enzyme knockout mutants are embryo-lethal, and a line with lowered enzyme from gene silencing has poor growth, pale leaves, disorganized chloroplasts, and low nighttime respiration); physiological function (the enzyme is essential during embryogenesis and seed development. The protein, but not its NAD+-dependent malate dehydrogenase enzyme activity, is required for plastid development. The enzyme is required to stabilize filamentous temperature sensitive protease FtsH12)
Localisation: chloroplast (chloroplast envelope inner membrane)

Enzyme: EC 1.1.1.37: (S)-malate dehydrogenase (NAD+, oxaloacetate-forming).
Liszka 2020, Protein: ecotype Columbia
Liszka 2020, Names used: cyMDH1 (isoform); cyMDH2 (isoform); cyMDH3 (isoform); NAD-malate dehydrogenase; NAD-MDH
Abtahi 2017, Names used: MDH
Ahmadi 2021, Protein: MDH2 (P40926)
Ahmadi 2021, Names used: malate dehydrogenase 2; MDH2
Eprintsev 2018b, Names used: Mdh1 (isoform) [Rhodovulum steppense]; MDH2 (isoform) [Rhodovulum steppense]; Mdh3 (isoform) [Rhodovulum steppense]
Maeda 2020, Protein: mdh (Q8NN33) [Corynebacterium glutamicum, Corynebacterium glutamicum ATCC 13032, Corynebacterium glutamicum BCRC 11384, Corynebacterium glutamicum DSM 20300, Corynebacterium glutamicum JCM 1318, Corynebacterium glutamicum LMG 3730, Corynebacterium glutamicum NCIMB 10025]
Maeda 2020, Names used: MDH [Corynebacterium glutamicum]
Takeya 2018, Names used: MDH
Gouveia 2018, Protein: A0A024AGD6 (cultivar Madeira)
Gouveia 2018, Names used: cytMDH; cytosolic NAD-dependent malate dehydrogenase
Liao 2017, Protein: A0A2K9YND1 [Echinolittorina malaccana]; A0A2K9YNC3 [Echinolittorina radiata]
Liao 2017, Names used: cMDH [Echinolittorina radiata, Echinolittorina malaccana]; cytosolic malate dehydrogenase [Echinolittorina radiata, Echinolittorina malaccana]; L-malate: NAD+ oxidoreductase [Echinolittorina radiata, Echinolittorina malaccana]
Huang 2018, Protein: MDH1 (P93819)
Huang 2018, Names used: cytMDH1; cytosolic malate dehydrogenase; L-malate:NAD oxidoreductase; NAD-dependent MDH
Roche 2019, Protein: EYM_03995 (A0A0U3FQH7) [Ignicoccus islandicus, Ignicoccus islandicus DSM 13165]
Roche 2019, Names used: LDH-like malate dehydrogenase [Ignicoccus islandicus]; NAD-dependent malate dehydrogenase [Ignicoccus islandicus]; NAD-dependent MalDH [Ignicoccus islandicus]
Hanse 2017, Names used: cytosolic malate dehydrogenase 1; Mdh1
Teng 2019, Protein: cultivar Nagina22
Teng 2019, Names used: cMDH; flo16; floury endosperm16; NAD-dependent cytosolic malate dehydrogenase
Nan 2020, Names used: Mdh1; plastidial NAD-dependent malate dehydrogenase 1
Smith 2018, Names used: MDH; NAD+ malate dehydrogenase; pdNAD-MDH; plastidial NAD+-dependent malate dehydrogenase